Left side:
- (9S)-hydroperoxy-(10E,12Z)-octadecadienoate [9(S)-HPODE(1−)]: CHEBI:60955; formula C18H31O4, charge -1; SMILES CCCCC/C=C\C=C\[C@H](CCCCCCCC(=O)[O-])OO
- 2 x glutathione [glutathionate(1−)]: CHEBI:57925; formula C10H16N3O6S, charge -1; SMILES [NH3+][C@@H](CCC(=O)N[C@@H](CS)C(=O)NCC(=O)[O-])C(=O)[O-]
Right side:
- (9S)-hydroxy-(10E,12Z)-octadecadienoate [9(S)-HODE(1−)]: CHEBI:77852; formula C18H31O3, charge -1; SMILES CCCCC/C=C\C=C\[C@@H](O)CCCCCCCC(=O)[O-]
- glutathione disulfide [glutathione disulfide(2−)]: CHEBI:58297; formula C20H30N6O12S2, charge -2; SMILES [NH3+][C@@H](CCC(=O)N[C@@H](CSSC[C@H](NC(=O)CC[C@H]([NH3+])C(=O)[O-])C(=O)NCC(=O)[O-])C(=O)NCC(=O)[O-])C(=O)[O-]
- H2O [water]: CHEBI:15377; formula H2O, charge 0; SMILES O
Reaction SMILES (left to right): CCCCC/C=C\C=C\[C@H](CCCCCCCC(=O)[O-])OO.[NH3+][C@@H](CCC(=O)N[C@@H](CS)C(=O)NCC(=O)[O-])C(=O)[O-].[NH3+][C@@H](CCC(=O)N[C@@H](CS)C(=O)NCC(=O)[O-])C(=O)[O-]>>CCCCC/C=C\C=C\[C@@H](O)CCCCCCCC(=O)[O-].[NH3+][C@@H](CCC(=O)N[C@@H](CSSC[C@H](NC(=O)CC[C@H]([NH3+])C(=O)[O-])C(=O)NCC(=O)[O-])C(=O)NCC(=O)[O-])C(=O)[O-].[H]O[H]
Status: approved, chemically balanced.

Enzymes curated in Swiss-Prot (33 proteins, 15 organisms):
- Homo sapiens (Human): GPX1, Glutathione peroxidase 1 (P07203; physiological direction left-to-right; experimental; PMID:36608588); GSTA1, Glutathione S-transferase A1 (P08263; physiological direction left-to-right; curator inference; PMID:10395737); GSTA2, Glutathione S-transferase A2 (P09210; physiological direction left-to-right; curator inference; PMID:10395737); GPX4, Phospholipid hydroperoxide glutathione peroxidase GPX4 (P36969; physiological direction left-to-right; experimental; PMID:36608588)
- Antechinus stuartii (Brown marsupial mouse): Glutathione S-transferase (P80894; physiological direction left-to-right; by similarity)
- Bos taurus (Bovine): GSTA2, Glutathione S-transferase A2 (O18879; physiological direction left-to-right; by similarity); GPX1, Glutathione peroxidase 1 (P00435; physiological direction left-to-right; by similarity); GSTA1, Glutathione S-transferase A1 (Q28035; physiological direction left-to-right; by similarity); GPX4, Phospholipid hydroperoxide glutathione peroxidase (Q9N2J2; physiological direction left-to-right; by similarity)
- Callithrix jacchus (White-tufted-ear marmoset) (Simia Jacchus): GPX1, Glutathione peroxidase 1 (Q0EF99; physiological direction left-to-right; by similarity); GPX4, Phospholipid hydroperoxide glutathione peroxidase (Q32QL6; physiological direction left-to-right; by similarity)
- Cavia porcellus (Guinea pig): Glutathione S-transferase A (P81706; physiological direction left-to-right; by similarity)
- Gallus gallus (Chicken): Glutathione S-transferase (Q08392; physiological direction left-to-right; by similarity)
- Hylobates lar (Lar gibbon) (White-handed gibbon): GPX4, Phospholipid hydroperoxide glutathione peroxidase (Q4AEH1; physiological direction left-to-right; by similarity)
- Macaca fuscata fuscata (Japanese macaque): GPX4, Phospholipid hydroperoxide glutathione peroxidase (Q4AEH0; physiological direction left-to-right; by similarity); GPX1, Glutathione peroxidase 1 (Q865R2; physiological direction left-to-right; by similarity)
- Mus musculus (Mouse): Gpx4, Phospholipid hydroperoxide glutathione peroxidase GPX4 (O70325; physiological direction left-to-right; by similarity); Gsta2, Glutathione S-transferase A2 (P10648; physiological direction left-to-right; by similarity); Gpx1, Glutathione peroxidase 1 (P11352; physiological direction left-to-right; by similarity); Gsta1, Glutathione S-transferase A1 (P13745; physiological direction left-to-right; by similarity)
- Oryctolagus cuniculus (Rabbit): GPX1, Glutathione peroxidase 1 (P11909; physiological direction left-to-right; by similarity); Glutathione S-transferase alpha I (Q08863; physiological direction left-to-right; by similarity)
- Pan troglodytes (Chimpanzee): GPX1, Glutathione peroxidase 1 (Q0EFA0; physiological direction left-to-right; by similarity)
- Pongo pygmaeus (Bornean orangutan): GPX4, Phospholipid hydroperoxide glutathione peroxidase (Q4AEH2; physiological direction left-to-right; by similarity); GPX1, Glutathione peroxidase 1 (Q4AEI3; physiological direction left-to-right; by similarity)
- Rattus norvegicus (Rat): Gsta1, Glutathione S-transferase alpha-1 (P00502; physiological direction left-to-right; by similarity); Gpx1, Glutathione peroxidase 1 (P04041; physiological direction left-to-right; by similarity); Gsta2, Glutathione S-transferase alpha-2 (P04903; physiological direction left-to-right; by similarity); Gpx4, Phospholipid hydroperoxide glutathione peroxidase (P36970; physiological direction left-to-right; by similarity)
- Sapajus apella (Brown-capped capuchin) (Cebus apella): GPX1, Glutathione peroxidase 1 (Q4AEI1; physiological direction left-to-right; by similarity)
- Sus scrofa (Pig): GPX4, Phospholipid hydroperoxide glutathione peroxidase (P36968; physiological direction left-to-right; by similarity); Glutathione S-transferase alpha M14 (P51781; physiological direction left-to-right; by similarity); GPX1, Glutathione peroxidase 1 (Q8MJ14; physiological direction left-to-right; by similarity)

Literature: PMID:36608588

These participants make up RHEA:76687: (9S)-hydroperoxy-(10E,12Z)-octadecadienoate + 2 glutathione = (9S)-hydroxy-(10E,12Z)-octadecadienoate + glutathione disulfide + H2O
Gene Ontology function: GO:0047066 phospholipid-hydroperoxide glutathione peroxidase activity
Specific form of: a hydroperoxy polyunsaturated fatty acid + 2 glutathione = a hydroxy polyunsaturated fatty acid + glutathione disulfide + H2O (RHEA:19057)
